Pathway figure: Differential expression of long non-coding RNAs as diagnostic markers for lung cancer and other malignant tumors
Paper: Differential expression of long non-coding RNAs as diagnostic markers for lung cancer and other malignant tumors. Li Li, et al. Aging (Albany NY). 2021 Oct 31;13(20):23842-23867. PMC8580341, F3
Automatic matches of the figure's words to Homo sapiens gene names (unchecked): RMEL3, SHE, GRB2, PTEN, CRNDE, MEG3, BANCR, HOXB7, NPR3, CASC2, MDM2, LINC-ROR

Caption: MAPK signaling pathway of LncRNA in lung cancer.
